Equation: (5S)-5-amino-3-oxohexanoate + acetyl-CoA = (3S)-3-aminobutanoyl-CoA + acetoacetate
Left side:
- (5S)-5-amino-3-oxohexanoate [(5S)-5-amino-3-oxohexanoic acid zwitterion]: CHEBI:58523; formula C6H11NO3, charge 0; SMILES C[C@H]([NH3+])CC(=O)CC(=O)[O-]
- acetyl-CoA [acetyl-CoA(4−)]: CHEBI:57288; formula C23H34N7O17P3S, charge -4; SMILES CC(=O)SCCNC(=O)CCNC(=O)[C@H](O)C(C)(C)COP(=O)([O-])OP(=O)([O-])OC[C@H]1O[C@@H](n2cnc3c(N)ncnc32)[C@H](O)[C@@H]1OP(=O)([O-])[O-]
Right side:
- (3S)-3-aminobutanoyl-CoA [L-3-aminobutanoyl-CoA(3−)]: CHEBI:57366; formula C25H40N8O17P3S, charge -3; SMILES C[C@H]([NH3+])CC(=O)SCCNC(=O)CCNC(=O)[C@H](O)C(C)(C)COP(=O)([O-])OP(=O)([O-])OC[C@H]1O[C@@H](n2cnc3c(N)ncnc32)[C@H](O)[C@@H]1OP(=O)([O-])[O-]
- acetoacetate: CHEBI:13705; formula C4H5O3, charge -1; SMILES CC(=O)CC(=O)[O-]
Reaction SMILES (left to right): C[C@H]([NH3+])CC(=O)CC(=O)[O-].CC(=O)SCCNC(=O)CCNC(=O)[C@H](O)C(C)(C)COP(=O)([O-])OP(=O)([O-])OC[C@H]1O[C@@H](N2C=NC3=C2N=CN=C3N)[C@H](O)[C@@H]1OP(=O)([O-])[O-]>>C[C@H]([NH3+])CC(=O)SCCNC(=O)CCNC(=O)[C@H](O)C(C)(C)COP(=O)([O-])OP(=O)([O-])OC[C@H]1O[C@@H](N2C=NC3=C2N=CN=C3N)[C@H](O)[C@@H]1OP(=O)([O-])[O-].CC(=O)CC(=O)[O-]
Status: approved, chemically balanced.

Enzymes curated in Swiss-Prot (3 proteins, 3 organisms):
- Cloacimonas acidaminovorans (strain Evry): kce (B0VHH0; experimental; PMID:21632536)
- Fusobacterium nucleatum subsp. nucleatum (strain ATCC 25586 / DSM 15643 / BCRC 10681 / CIP 101130 / JCM 8532 / KCTC 2640 / LMG 13131 / VPI 4355): kce (Q8RHX2; experimental; PMID:6811551)
- Acetoanaerobium sticklandii (strain ATCC 12662 / DSM 519 / JCM 1433 / CCUG 9281 / NCIMB 10654 / HF) (Clostridium sticklandii): kce (E3PRK0; by similarity)

Literature: PMID:17166837, PMID:6811551, PMID:21632536

Enzyme classification: EC 2.3.1.247, (5S)-5-amino-3-oxohexanoate:acetyl-CoA ethylamine transferase
Gene Ontology function: GO:0043720 3-keto-5-aminohexanoate cleavage activity
Cross-references: KEGG R10564; MetaCyc R125-RXN
Rhea entry RHEA:31555.
